40 reactions in ModelSEED biochemistry, ordered through shared intermediates.

1. 2 5-Aminolevulinate => 2 H2O + H+ + Porphobilinogen
  5-aminolevulinate hydro-lyase (adding 5-aminolevulinate and cyclizing; porphobilinogen-forming), rxn00029; EC 4.2.1.24
2. H2O + 4 Porphobilinogen => 4 NH3 + Hydroxymethylbilane
  porphobilinogen:(4-[2-carboxyethyl]-3-[carboxymethyl]pyrrol-2-yl)methyltransferase (hydrolysing), rxn00060; EC 2.5.1.61, 4.3.1.8
3. Hydroxymethylbilane <=> H2O + UroporphyrinogenIII
  Hydroxymethylbilane hydro-lyase(cyclizing), rxn02264; EC 4.2.1.75
4. S-Adenosyl-L-methionine + UroporphyrinogenIII <=> S-Adenosyl-homocysteine + H+ + Precorrin 1
  S-adenosyl-L-methionine:uroporphyrinogen-III C-methyltransferase, rxn05005; EC 2.1.1.107
5. S-Adenosyl-L-methionine + Precorrin 1 <=> S-Adenosyl-homocysteine + Precorrin 2
  S-adenosyl-L-methionine:precorrin-1 C-methyltransferase, rxn05006; EC 2.1.1.107
6. S-Adenosyl-L-methionine + Precorrin 2 <=> S-Adenosyl-homocysteine + H+ + Precorrin 3A
  S-adenosyl-L-methionine:precorrin-4 C20-methyltransferase, rxn02775; EC 2.1.1.130
7. NADH + O2 + 2 H+ + Precorrin 3A <=> H2O + NAD + Precorrin 3B
  precorrin-3A,NADH:oxygen oxidoreductase (20-hydroxylating), rxn03532; EC 1.14.13.83
8. S-Adenosyl-L-methionine + Precorrin 3B <=> S-Adenosyl-homocysteine + 2 H+ + Precorrin 4
  S-adenosyl-L-methionine:precorrin-3B C17-methyltransferase, rxn03513; EC 2.1.1.131
9. S-Adenosyl-L-methionine + Precorrin 4 <=> S-Adenosyl-homocysteine + H+ + Precorrin 5
  S-adenosyl-L-methionine:precorrin-4 C11 methyltransferase, rxn03514; EC 2.1.1.133
10. H2O + S-Adenosyl-L-methionine + Precorrin 5 <=> S-Adenosyl-homocysteine + Acetate + 2 H+ + Precorrin 6A
  R05219, rxn03534; EC 2.1.1.152
11. ATP + Riboflavin <=> ADP + FMN + H+
  ATP:riboflavin 5'-phosphotransferase, rxn00392; EC 2.7.1.26; dG'0 4.9 +/- 0.8 kcal/mol (eQuilibrator)
12. NAD + FMNH2 <=> NADH + FMN + H+
  FMNH2:NAD+ oxidoreductase, rxn03974; EC 1.5.1.-, 1.5.1.29, 1.5.1.39, 1.5.1.41, 1.5.1.42
13. NADP + FMNH2 <=> NADPH + FMN + H+
  FMNH2:NADP+ oxidoreductase, rxn03975; EC 1.5.1.-, 1.5.1.29, 1.5.1.38, 1.5.1.39
14. 5-Aminolevulinate <=> L-Glutamate1-semialdehyde
  (S)-4-Amino-5-oxopentanoate 4,5-aminomutase, rxn01629; EC 5.4.3.8; dG'0 1.6 +/- 0.2 kcal/mol (eQuilibrator)
15. NADP + L-Glutamate1-semialdehyde + GLT-tRNAs <=> NADPH + 2 H+ + Charged-GLT-tRNAs
  glutamyl-tRNA reductase, rxn19846; EC 1.2.1.70
16. NADP + Precorrin 6B <=> NADPH + H+ + Precorrin 6A
  precorrin-6Y:NADP+ oxidoreductase, rxn03492; EC 1.3.1.54
17. ATP + L-Threonine <=> ADP + H+ + L-Threonine phosphate
  ATP:L-threonine O-phosphotransferase, rxn04386; EC 2.7.1.-, 2.7.1.177; dG'0 1.1 +/- 0.7 kcal/mol (eQuilibrator)
18. H+ + L-Threonine phosphate => CO2 + (R)-1-Aminopropan-2-yl phosphate
  L-threonine-O-3-phosphate carboxy-lyase, rxn04385; EC 4.1.1.81; dG'0 -3.1 +/- 1.1 kcal/mol (Group contribution)
19. ATP + (R)-1-Aminopropan-2-yl phosphate + Adenosylcobyric acid <=> ADP + Phosphate + H+ + Adenosyl cobinamide phosphate
  adenosylcobyric acid:(R)-1-aminopropan-2-yl phosphate ligase, rxn04384; EC 6.3.1.10
20. GTP + H+ + Adenosyl cobinamide phosphate <=> PPi + Adenosylcobinamide-GDP
  R05222, rxn03537; EC 2.7.7.62
21. alpha-Ribazole 5'-phosphate + Adenosylcobinamide-GDP <=> 2 H+ + GMP + adenosylcobalamin 5'-phosphate
  CobS, rxn19319; EC 2.7.8.26
22. H2O + adenosylcobalamin 5'-phosphate <=> Phosphate + Calomide
  adenosylcobalamin/alpha-ribazole phosphatase, rxn25133; EC 3.1.3.73
23. FMNH2 + NAD-P-OR-NOP <=> FMN + H+ + NADH-P-OR-NOP
  FMNH2:NAD(P)+ oxidoreductase, rxn19711; EC 1.5.1.39
24. NADH + O2 + H+ + FMNH2 <=> NAD + D-Erythrose4-phosphate + Dimethylbenzimidazole + UNKNOWN
  BluB, rxn25134; EC 1.14.99.40
25. Nicotinate ribonucleotide + Dimethylbenzimidazole <=> H+ + Niacin + alpha-Ribazole 5'-phosphate
  Nicotinate-nucleotide:dimethylbenzimidazole phospho-D-ribosyltransferase, rxn02897; EC 2.4.2.21
26. O2 + FMNH2 => H+ + D-Erythrose4-phosphate + Dimethylbenzimidazole + dialurate
  unnamed reaction, rxn41287; EC 1.13.11.79
27. S-Adenosyl-L-methionine + Precorrin 6B <=> CO2 + S-Adenosyl-homocysteine + precorrin-7
  unnamed reaction, rxn47487
28. S-Adenosyl-L-methionine + precorrin-7 <=> S-Adenosyl-homocysteine + 2 H+ + Precorrin 8
  unnamed reaction, rxn42977
29. 2 H+ + Precorrin 8 <=> Hydrogenobyrinate
  Precorrin 8X 11,12-methylmutase, rxn03512; EC 5.4.1.2, 5.4.99.61
30. 2 H2O + 2 ATP + 2 L-Glutamine + Hydrogenobyrinate <=> 2 ADP + 2 Phosphate + 2 L-Glutamate + 2 H+ + Hydrogenobyrinate diamide
  R05224, rxn06887; EC 6.3.5.9
31. H2O + ATP + Co2+ + Hydrogenobyrinate diamide <=> ADP + Phosphate + 2 H+ + Cob(II)yrinate diamide
  hydrogenobyrinic-acid-a,c-diamide:cobalt cobalt-ligase (ADP-forming), rxn03542; EC 6.6.1.2
32. FMNH2 + 2 Cob(II)yrinate diamide => FMN + 3 H+ + 2 Cob(I)yrinate diamide
  cob(II)yrinic acid-a,c-diamide:FMN oxidoreductase, rxn11650; EC 1.16.8.1; dG'0 -20.2 +/- 2.1 kcal/mol (dGPredictor)
33. ATP + 2 H+ + Cob(I)yrinate diamide <=> Triphosphate + Adenosyl cobyrinate diamide
  ATP:cob(I)yrinic acid-a,c-diamide Cobeta-adenosyltransferase, rxn03535; EC 2.5.1.17
34. 4 H2O + 4 ATP + 4 L-Glutamine + Adenosyl cobyrinate diamide => 4 ADP + 4 Phosphate + 4 L-Glutamate + 6 H+ + Adenosylcobyric acid
  R05225, rxn03540; EC 6.3.5.10
35. ATP + L-Glutamate + GLT-tRNAs <=> PPi + AMP + H+ + Charged-GLT-tRNAs
  glutamic acid translase, rxn19824; EC 6.1.1.17
36. Reduced-Flavoproteins + 2 cob(II)yrinate a,c-diamide-[corrinoid adenosyltranferase] <=> 3 H+ + Oxidized-Flavoproteins + 2 cob(I)yrinate a,c-diamide-[corrinoid adenosyltranferase]
  unnamed reaction, rxn43649
37. 2 ATP + 6 H+ + 2 cob(I)yrinate a,c-diamide-[corrinoid adenosyltranferase] <=> 2 Triphosphate + 2 Adenosyl cobyrinate diamide + 2 RH
  unnamed reaction, rxn45451
38. Cob(II)yrinate diamide + RH <=> cob(II)yrinate a,c-diamide-[corrinoid adenosyltranferase]
  unnamed reaction, rxn45538
39. ATP + L-Glutamate + GLT-tRNAs <=> PPi + AMP
  unnamed reaction, rxn47732; EC 6.1.1.17
40. NADP + L-Glutamate1-semialdehyde + GLT-tRNAs <=> NADPH + H+
  unnamed reaction, rxn47856; EC 1.2.1.70

Name of this MetaCyc pathway: adenosylcobalamin biosynthesis II (aerobic)
Classes: Adenosylcobalamin de novo Biosynthesis; Adenosylcobamide Biosynthesis; Cobamide de novo Biosynthesis; Cobamide Biosynthesis; Vitamin Biosynthesis; Cofactor, Prosthetic Group, Electron Carrier, and Vitamin Biosynthesis
Contains: 5,6-dimethylbenzimidazole biosynthesis I (aerobic); adenosylcobalamin biosynthesis from adenosylcobinamide-GDP I; adenosylcobinamide-GDP biosynthesis from cobyrinate a,c-diamide; aminopropanol phosphate biosynthesis I; cob(II)yrinate a,c-diamide biosynthesis II (late cobalt incorporation); tetrapyrrole biosynthesis I (from glutamate)